RHEA:83595: (1S,4S)-4-[(4-hydroxyphenyl)methyl]-2-methyl-2,5-diazaspiro[bicyclo[3.2.1]octane-6,1'-cyclohexan]-4'-one + S-adenosyl-L-methionine = (1S,4S)-4-[(4-methoxyphenyl)methyl]-2-methyl-2,5-diazaspiro[bicyclo[3.2.1]octane-6,1'-cyclohexan]-4'-one + S-adenosyl-L-homocysteine + H(+)

Left side:
- (1S,4S)-4-[(4-hydroxyphenyl)methyl]-2-methyl-2,5-diazaspiro[bicyclo[3.2.1]octane-6,1'-cyclohexan]-4'-one [(1S,4S)-4-[(4-hydroxyphenyl)methyl]-2-methyl-2,5-diazaspiro[bicyclo[3.2.1]octane-6,1'-cyclohexan]-4'-one(1+)]: CHEBI:233176; formula C19H27N2O2, charge 1; SMILES CN1C[C@H](Cc2ccc(O)cc2)[NH+]2C[C@@H]1CC21CCC(=O)CC1
- S-adenosyl-L-methionine [S-adenosyl-L-methionine zwitterion]: CHEBI:59789; formula C15H23N6O5S, charge 1; SMILES C[S+](CC[C@H]([NH3+])C(=O)[O-])C[C@H]1O[C@@H](n2cnc3c(N)ncnc32)[C@H](O)[C@@H]1O
Right side:
- (1S,4S)-4-[(4-methoxyphenyl)methyl]-2-methyl-2,5-diazaspiro[bicyclo[3.2.1]octane-6,1'-cyclohexan]-4'-one [(1S,4S)-4-[(4-methoxyphenyl)methyl]-2-methyl-2,5-diazaspiro[bicyclo[3.2.1]octane-6,1'-cyclohexan]-4'-one(1+)]: CHEBI:233178; formula C20H29N2O2, charge 1; SMILES COc1ccc(C[C@H]2CN(C)[C@@H]3C[NH+]2C2(CCC(=O)CC2)C3)cc1
- S-adenosyl-L-homocysteine [S-adenosyl-L-homocysteine zwitterion]: CHEBI:57856; formula C14H20N6O5S, charge 0; SMILES Nc1ncnc2c1ncn2[C@@H]1O[C@H](CSCC[C@H]([NH3+])C(=O)[O-])[C@@H](O)[C@H]1O
- H(+) [hydron]: CHEBI:15378; formula H, charge 1; SMILES [H+]
Reaction SMILES (left to right): CN1C[C@H](CC2=CC=C(O)C=C2)[NH+]2C[C@@H]1CC21CCC(=O)CC1.C[S+](CC[C@H]([NH3+])C(=O)[O-])C[C@H]1O[C@@H](N2C=NC3=C2N=CN=C3N)[C@H](O)[C@@H]1O>>COC1=CC=C(C[C@H]2CN(C)[C@@H]3C[NH+]2C2(CCC(=O)CC2)C3)C=C1.NC1=NC=NC2=C1N=CN2[C@@H]1O[C@H](CSCC[C@H]([NH3+])C(=O)[O-])[C@@H](O)[C@H]1O.[H+]
Status: approved, chemically balanced.

Enzymes curated in Swiss-Prot (1 proteins, 1 organisms):
- Cladobotryum sp: FrzF, O-methyltransferase FrzF (A0A7T8J1Z8; physiological direction left-to-right; experimental; PMID:33372776)

Literature: PMID:33372776
